Caption: Proline metabolic pathway in soybean. Positive and negative correlations between the gene expression of GmNAC19 and each of the four genes involved in the proline metabolic pathway (i.e., P5CS, OAT, and P5CR involved in the synthesis of proline and ProDH involved in the breakdown of proline) are indicated by blue and red arrowed lines, respectively, with the Pearson correlation coefficients indicated next to the lines (Table 2). Symbols “*” and “**” indicate significant differences in the correlation coefficients determined with p < 0.05 and p < 0.01, respectively (Table 2). Symbols “↑” and “↓” indicate up-regulation and down-regulation, respectively. OAT, ornithine aminotransferase; P5CS, delta-1-pyrroline5-carboxylate synthase; P5CDH, delta-1-pyrroline-5-carboxylate dehydrogenase; P5CR, pyrroline-5-carboxylate reductase; ProDH, proline dehydrogenase
Paper: Expression Patterns and Molecular Mechanisms Regulating Drought Tolerance of Soybean [Glycine max (L.) Merr.] Conferred by Transcription Factor Gene GmNAC19. Xiyan Cui, et al. Int J Mol Sci. 2024 Feb;25(4). PMC10889163, F17
Pathway figure: Proline metabolic pathway in soybean
